A KEGG ortholog group

[Functional classification]
- KEGG Orthology (KO) > Brite Hierarchies > Protein families: genetic information processing > Ribosome biogenesis
- Ribosome biogenesis > Eukaryotic type > Pre-60S particles > 5-FMC complex

This ortholog is proline-, glutamic acid- and leucine-rich protein 1.
KEGG ortholog K16913
Symbol: PELP1, MNAR

[Genes in model organisms]
- Homo sapiens (human): PELP1
- Mus musculus (house mouse): Pelp1
- Rattus norvegicus (rat): Pelp1
- Danio rerio (zebrafish): pelp1

[References]
- Cheskis BJ et al. MNAR plays an important role in ERa activation of Src/MAPK and PI3K/Akt signaling pathways. Steroids 73:901-5 (2008) PMID:18261753
- Nair SS et al. Potential role of a novel transcriptional coactivator PELP1 in histone H1 displacement in cancer cells. Cancer Res 64:6416-23 (2004) PMID:15374949
